# Cav2 (caveolin 2)

Organism: Rattus norvegicus
Source: PhosphoSitePlus regulatory sites

Modified sites with a known effect (2):
- Y19 phosphorylation: LFMADDAySHHSVVD | domain Caveolin | function: molecular association, regulation; intracellular localization; phosphorylation | process: cell cycle regulation | protein binding: ERK2 (induced); ERK1 (induced); IRS1 (induced) | note: in response to insulin | PMID 19427337; 19778377; 25667086
- Y27 phosphorylation: SHHSVVDyTDPEKYV | domain Caveolin | function: molecular association, regulation; intracellular localization; phosphorylation | protein binding: IRS1 (induced) | PMID 19427337; 25667086

Protein type: Adaptor/scaffold; Motility/polarity/chemotaxis
UniProt: Q2IBC5
